Automatic matches of the figure's words to Homo sapiens gene names (unchecked): MIR429, CRKL, ZHX2, ARAF, BRAF, RAF1, MAP2K7, MAP2K1, MAP2K2, EPHB2, MAPK1, MAPK3

Caption: The schematic regulation mechanism of miR‐429‐ CT10 regulation of kinase‐like (CRKL) axis on erythropoiesis. miR‐429 negatively regulate CRKL expression by selectively targeting CRKL‐3′‐untranslated region (UTR), then promotes erythropoiesis through Raf/MEK/ERK pathway
Paper: CRKL but not CRKII contributes to hemin‐induced erythroid differentiation of CML
. Chunmei Guo, et al. J Cell Mol Med. 2024 May;28(9). PMC11057422, F9
Pathway figure: Schematic regulation mechanism of miR‐429‐ CT10 regulation of kinase‐like (CRKL) axis on erythropoiesis
